Automatic matches of the figure's words to Homo sapiens gene names (unchecked): TNF, VTN, VWF, CD44, NPNT, CHAD, CD36, CD47, MTOR, TSC2, GRB2, PAM, RAC1, SYK, CD19, RBL2, PREP, BAD, BCL2, PTEN, RXRA, NRAL, CA1, MDM2

Caption: KEGG pathway classification map of the experimental group. Upregulated and downregulated genes were categorized into enriched functional signaling pathways. a All KEGG pathways were first classified into six categories: metabolism (red box), genetic information processing (yellow box), environmental information processing (green box), cellular processes (light blue box), organismal systems (blue box), and human diseases (purple box). These categories were then sub-categorized according to the level of significance. The significance of enrichment maps of these second categories is presented as blue color density. b, c Changes in expression of genes related to the ECM-receptor interaction pathway and PI3K-AKT signaling pathway with serial passaging were evaluated by KEGG enrichment map analysis
Paper: A transcriptomic analysis of serial-cultured, tonsil-derived mesenchymal stem cells reveals decreased integrin α3 protein as a potential biomarker of senescent cells. Da Hyeon Choi, et al. Stem Cell Res Ther. 2020;11:359. PMC7430027, F7
Pathway figure: KEGG pathway classification map of the experimental group
